Relations of Homo sapiens GJA1 in PhosphoSitePlus, through Pathway Commons

GJA1 has its phosphorylation controlled by AKT1 [PMID 21983960, 22617229, 23828237, 24213533, 24563481, 24719451 and 4 more]; CDK1 [PMID 14702389, 15605363, 16718370, 17629739, 18065522, 19276368 and 19 more]; CSNK1A1 [PMID 17629739, 18578522, 21983960, 22617229, 23828237, 24782546 and 1 more]; MAPK14 [PMID 15605363, 15958277, 17551925, 17629739, 18047584, 21983960 and 14 more]; MAPKAPK2 [PMID 15605363, 15958277, 17551925, 17629739, 18047584, 18065522 and 25 more]; PRKACA [PMID 16474210, 18578522, 20815410, 21406692, 21659604, 21983960 and 12 more]; PRKCA [PMID 15534005, 17629739, 17724204, 18665255, 21983960, 22737133 and 17 more]; PRKCE [PMID 15534005, 17629739, 17724204, 18665255, 21983960, 22737133 and 14 more]; SRC [PMID 11035005, 17360941, 17646646, 18065522, 18083107, 18180459 and 18 more]; STK4 [PMID 15605363, 18065522, 19276368, 19664994, 21406692, 21437283 and 13 more].
GJA1 has its state changed by SRC [PMID 11035005, 12506110, 17360941, 17646646, 18065522, 18083107 and 19 more].